# PAX8
Type: protein
Organism: Homo sapiens
Identifier: Q06710
Protein name: Paired box protein Pax-8

Targets:
- PAX8 increases the expression of SLC3A1 by transcriptional regulation (indirect). PMID 15673291
- PAX8 increases the expression of SLC5A5 by transcriptional regulation. PMID 14623893
- PAX8 increases the expression of TG by transcriptional regulation. PMID 11786384
- PAX8 increases the expression of TPO by transcriptional regulation. PMID 27347897